Organism: Homo sapiens

Regulation collected from pathway and interaction resources:
1. ATR (Serine/threonine-protein kinase ATR) inhibits [this gene product] [ACSN, PhosphoSite, REACH, SIGNOR, dbPTM, iPTMnet; PMID 11877377, 15459660, 15798197, 17102137, 17116885, 17296725, 17384638, 17582221, 18677104, 19282663, 19622404, 19793801, 18536714, 19250734]
2. ATM (Serine-protein kinase ATM) inhibits [this gene product] [ACSN, PhosphoSite, REACH, SIGNOR, SPIKE, Sparser, dbPTM, iPTMnet; PMID 11877377, 12607003, 15459660, 15964794, 16163361, 17303408, 23847781, 18536714, 19250734, 27308327, 27689990, 19788416]
3. TP53 (Cellular tumor antigen p53) activates [this gene product] [ACSN, SPIKE, Wang; PMID 12077306, 12438652, 14985507, 15326481]
4. HIPK3 (Homeodomain-interacting protein kinase 3) acts on [this gene product] [HPRD, PhosphoPoint, SPIKE; PMID 15231748, 16713569]
5. PKD1 (Polycystin-1) activates [this gene product] [HPRD, Lit-BM-17, SIGNOR; PMID 15284290, 23001567]
6. BIRC6+RPS27A complex activates [this gene product] [SIGNOR; PMID 34199813]
7. BIRC6+UBA52 complex activates [this gene product] [SIGNOR; PMID 34199813]
8. BIRC6+UBB complex activates [this gene product] [SIGNOR; PMID 34199813]
9. BIRC6+UBC complex activates [this gene product] [SIGNOR; PMID 34199813]
10. MAP3K5 (Mitogen-activated protein kinase kinase kinase 5) acts on [this gene product] [PhosphoSite; PMID 25391652]
11. RPS27A+UBE2A complex activates [this gene product] [SIGNOR; PMID 34199813]
12. RPS27A+UBE2B complex activates [this gene product] [SIGNOR; PMID 34199813]
13. RPS27A+UBE2C complex activates [this gene product] [SIGNOR; PMID 34199813]
14. RPS27A+UBE2D1 complex activates [this gene product] [SIGNOR; PMID 34199813]
15. RPS27A+UBE2D2 complex activates [this gene product] [SIGNOR; PMID 34199813]
16. RPS27A+UBE2D3 complex activates [this gene product] [SIGNOR; PMID 34199813]
17. RPS27A+UBE2D4 complex activates [this gene product] [SIGNOR; PMID 34199813]
18. RPS27A+UBE2E1 complex activates [this gene product] [SIGNOR; PMID 34199813]
19. RPS27A+UBE2E2 complex activates [this gene product] [SIGNOR; PMID 34199813]
20. RPS27A+UBE2E3 complex activates [this gene product] [SIGNOR; PMID 34199813]
21. RPS27A+UBE2G1 complex activates [this gene product] [SIGNOR; PMID 34199813]
22. RPS27A+UBE2G2 complex activates [this gene product] [SIGNOR; PMID 34199813]
23. RPS27A+UBE2H complex activates [this gene product] [SIGNOR; PMID 34199813]
24. RPS27A+UBE2I complex activates [this gene product] [SIGNOR; PMID 34199813]
25. RPS27A+UBE2J1 complex activates [this gene product] [SIGNOR; PMID 34199813]
26. RPS27A+UBE2J2 complex activates [this gene product] [SIGNOR; PMID 34199813]
27. RPS27A+UBE2K complex activates [this gene product] [SIGNOR; PMID 34199813]
28. RPS27A+UBE2L3 complex activates [this gene product] [SIGNOR; PMID 34199813]
29. RPS27A+UBE2L5 complex activates [this gene product] [SIGNOR; PMID 34199813]
30. RPS27A+UBE2L6 complex activates [this gene product] [SIGNOR; PMID 34199813]
31. RPS27A+UBE2M complex activates [this gene product] [SIGNOR; PMID 34199813]
32. RPS27A+UBE2N complex activates [this gene product] [SIGNOR; PMID 34199813]
33. RPS27A+UBE2NL complex activates [this gene product] [SIGNOR; PMID 34199813]
34. RPS27A+UBE2Q1 complex activates [this gene product] [SIGNOR; PMID 34199813]
35. RPS27A+UBE2Q2 complex activates [this gene product] [SIGNOR; PMID 34199813]
36. RPS27A+UBE2R2 complex activates [this gene product] [SIGNOR; PMID 34199813]
37. RPS27A+UBE2S complex activates [this gene product] [SIGNOR; PMID 34199813]
38. RPS27A+UBE2T complex activates [this gene product] [SIGNOR; PMID 34199813]
39. RPS27A+UBE2U complex activates [this gene product] [SIGNOR; PMID 34199813]
40. RPS27A+UBE2V1 complex activates [this gene product] [SIGNOR; PMID 34199813]
41. RPS27A+UBE2V2 complex activates [this gene product] [SIGNOR; PMID 34199813]
42. RPS27A+UBE2W complex activates [this gene product] [SIGNOR; PMID 34199813]
43. RPS27A+UBE2Z complex activates [this gene product] [SIGNOR; PMID 34199813]
44. UBA52+UBE2A complex activates [this gene product] [SIGNOR; PMID 34199813]
45. UBA52+UBE2B complex activates [this gene product] [SIGNOR; PMID 34199813]
46. UBA52+UBE2C complex activates [this gene product] [SIGNOR; PMID 34199813]
47. UBA52+UBE2D1 complex activates [this gene product] [SIGNOR; PMID 34199813]
48. UBA52+UBE2D2 complex activates [this gene product] [SIGNOR; PMID 34199813]
49. UBA52+UBE2D3 complex activates [this gene product] [SIGNOR; PMID 34199813]
50. UBA52+UBE2D4 complex activates [this gene product] [SIGNOR; PMID 34199813]
51. UBA52+UBE2E1 complex activates [this gene product] [SIGNOR; PMID 34199813]
52. UBA52+UBE2E2 complex activates [this gene product] [SIGNOR; PMID 34199813]
53. UBA52+UBE2E3 complex activates [this gene product] [SIGNOR; PMID 34199813]
54. UBA52+UBE2G1 complex activates [this gene product] [SIGNOR; PMID 34199813]
55. UBA52+UBE2G2 complex activates [this gene product] [SIGNOR; PMID 34199813]
56. UBA52+UBE2H complex activates [this gene product] [SIGNOR; PMID 34199813]
57. UBA52+UBE2I complex activates [this gene product] [SIGNOR; PMID 34199813]
58. UBA52+UBE2J1 complex activates [this gene product] [SIGNOR; PMID 34199813]
59. UBA52+UBE2J2 complex activates [this gene product] [SIGNOR; PMID 34199813]
60. UBA52+UBE2K complex activates [this gene product] [SIGNOR; PMID 34199813]
61. UBA52+UBE2L3 complex activates [this gene product] [SIGNOR; PMID 34199813]
62. UBA52+UBE2L5 complex activates [this gene product] [SIGNOR; PMID 34199813]
63. UBA52+UBE2L6 complex activates [this gene product] [SIGNOR; PMID 34199813]
64. UBA52+UBE2M complex activates [this gene product] [SIGNOR; PMID 34199813]
65. UBA52+UBE2N complex activates [this gene product] [SIGNOR; PMID 34199813]
66. UBA52+UBE2NL complex activates [this gene product] [SIGNOR; PMID 34199813]
67. UBA52+UBE2Q1 complex activates [this gene product] [SIGNOR; PMID 34199813]
68. UBA52+UBE2Q2 complex activates [this gene product] [SIGNOR; PMID 34199813]
69. UBA52+UBE2R2 complex activates [this gene product] [SIGNOR; PMID 34199813]
70. UBA52+UBE2S complex activates [this gene product] [SIGNOR; PMID 34199813]
71. UBA52+UBE2T complex activates [this gene product] [SIGNOR; PMID 34199813]
72. UBA52+UBE2U complex activates [this gene product] [SIGNOR; PMID 34199813]
73. UBA52+UBE2V1 complex activates [this gene product] [SIGNOR; PMID 34199813]
74. UBA52+UBE2V2 complex activates [this gene product] [SIGNOR; PMID 34199813]
75. UBA52+UBE2W complex activates [this gene product] [SIGNOR; PMID 34199813]
76. UBA52+UBE2Z complex activates [this gene product] [SIGNOR; PMID 34199813]
77. UBB+UBE2A complex activates [this gene product] [SIGNOR; PMID 34199813]
78. UBB+UBE2B complex activates [this gene product] [SIGNOR; PMID 34199813]
79. UBB+UBE2C complex activates [this gene product] [SIGNOR; PMID 34199813]
80. UBB+UBE2D1 complex activates [this gene product] [SIGNOR; PMID 34199813]
81. UBB+UBE2D2 complex activates [this gene product] [SIGNOR; PMID 34199813]
82. UBB+UBE2D3 complex activates [this gene product] [SIGNOR; PMID 34199813]
83. UBB+UBE2D4 complex activates [this gene product] [SIGNOR; PMID 34199813]
84. UBB+UBE2E1 complex activates [this gene product] [SIGNOR; PMID 34199813]
85. UBB+UBE2E2 complex activates [this gene product] [SIGNOR; PMID 34199813]
86. UBB+UBE2E3 complex activates [this gene product] [SIGNOR; PMID 34199813]
87. UBB+UBE2G1 complex activates [this gene product] [SIGNOR; PMID 34199813]
88. UBB+UBE2G2 complex activates [this gene product] [SIGNOR; PMID 34199813]
89. UBB+UBE2H complex activates [this gene product] [SIGNOR; PMID 34199813]
90. UBB+UBE2I complex activates [this gene product] [SIGNOR; PMID 34199813]
91. UBB+UBE2J1 complex activates [this gene product] [SIGNOR; PMID 34199813]
92. UBB+UBE2J2 complex activates [this gene product] [SIGNOR; PMID 34199813]
93. UBB+UBE2K complex activates [this gene product] [SIGNOR; PMID 34199813]
94. UBB+UBE2L3 complex activates [this gene product] [SIGNOR; PMID 34199813]
95. UBB+UBE2L5 complex activates [this gene product] [SIGNOR; PMID 34199813]
96. UBB+UBE2L6 complex activates [this gene product] [SIGNOR; PMID 34199813]
97. UBB+UBE2M complex activates [this gene product] [SIGNOR; PMID 34199813]
98. UBB+UBE2N complex activates [this gene product] [SIGNOR; PMID 34199813]
99. UBB+UBE2NL complex activates [this gene product] [SIGNOR; PMID 34199813]
100. UBB+UBE2Q1 complex activates [this gene product] [SIGNOR; PMID 34199813]
101. UBB+UBE2Q2 complex activates [this gene product] [SIGNOR; PMID 34199813]
102. UBB+UBE2R2 complex activates [this gene product] [SIGNOR; PMID 34199813]
103. UBB+UBE2S complex activates [this gene product] [SIGNOR; PMID 34199813]
104. UBB+UBE2T complex activates [this gene product] [SIGNOR; PMID 34199813]
105. UBB+UBE2U complex activates [this gene product] [SIGNOR; PMID 34199813]
106. UBB+UBE2V1 complex activates [this gene product] [SIGNOR; PMID 34199813]
107. UBB+UBE2V2 complex activates [this gene product] [SIGNOR; PMID 34199813]
108. UBB+UBE2W complex activates [this gene product] [SIGNOR; PMID 34199813]
109. UBB+UBE2Z complex activates [this gene product] [SIGNOR; PMID 34199813]
110. UBC+UBE2A complex activates [this gene product] [SIGNOR; PMID 34199813]
111. UBC+UBE2B complex activates [this gene product] [SIGNOR; PMID 34199813]
112. UBC+UBE2C complex activates [this gene product] [SIGNOR; PMID 34199813]
113. UBC+UBE2D1 complex activates [this gene product] [SIGNOR; PMID 34199813]
114. UBC+UBE2D2 complex activates [this gene product] [SIGNOR; PMID 34199813]
115. UBC+UBE2D3 complex activates [this gene product] [SIGNOR; PMID 34199813]
116. UBC+UBE2D4 complex activates [this gene product] [SIGNOR; PMID 34199813]
117. UBC+UBE2E1 complex activates [this gene product] [SIGNOR; PMID 34199813]
118. UBC+UBE2E2 complex activates [this gene product] [SIGNOR; PMID 34199813]
119. UBC+UBE2E3 complex activates [this gene product] [SIGNOR; PMID 34199813]
120. UBC+UBE2G1 complex activates [this gene product] [SIGNOR; PMID 34199813]
121. UBC+UBE2G2 complex activates [this gene product] [SIGNOR; PMID 34199813]
122. UBC+UBE2H complex activates [this gene product] [SIGNOR; PMID 34199813]
123. UBC+UBE2I complex activates [this gene product] [SIGNOR; PMID 34199813]
124. UBC+UBE2J1 complex activates [this gene product] [SIGNOR; PMID 34199813]
125. UBC+UBE2J2 complex activates [this gene product] [SIGNOR; PMID 34199813]
126. UBC+UBE2K complex activates [this gene product] [SIGNOR; PMID 34199813]
127. UBC+UBE2L3 complex activates [this gene product] [SIGNOR; PMID 34199813]
128. UBC+UBE2L5 complex activates [this gene product] [SIGNOR; PMID 34199813]
129. UBC+UBE2L6 complex activates [this gene product] [SIGNOR; PMID 34199813]
130. UBC+UBE2M complex activates [this gene product] [SIGNOR; PMID 34199813]
131. UBC+UBE2N complex activates [this gene product] [SIGNOR; PMID 34199813]
132. UBC+UBE2NL complex activates [this gene product] [SIGNOR; PMID 34199813]
133. UBC+UBE2Q1 complex activates [this gene product] [SIGNOR; PMID 34199813]
134. UBC+UBE2Q2 complex activates [this gene product] [SIGNOR; PMID 34199813]
135. UBC+UBE2R2 complex activates [this gene product] [SIGNOR; PMID 34199813]
136. UBC+UBE2S complex activates [this gene product] [SIGNOR; PMID 34199813]
137. UBC+UBE2T complex activates [this gene product] [SIGNOR; PMID 34199813]
138. UBC+UBE2U complex activates [this gene product] [SIGNOR; PMID 34199813]
139. UBC+UBE2V1 complex activates [this gene product] [SIGNOR; PMID 34199813]
140. UBC+UBE2V2 complex activates [this gene product] [SIGNOR; PMID 34199813]
141. UBC+UBE2W complex activates [this gene product] [SIGNOR; PMID 34199813]
142. UBC+UBE2Z complex activates [this gene product] [SIGNOR; PMID 34199813]
143. TP53 (Cellular tumor antigen p53) induces transcription of [this gene product] [DoRothEA-A, ExTRI, GEREDB, KEGG, RegNetwork, SIGNOR, TRED, TRRUST, DoRothEA confidence A; PMID 11852084, 14985507, 20421190, 20181957]
144. E2F1 (Transcription factor E2F1) induces transcription of [this gene product] [ExTRI, GEREDB, HOCOMOCO, NTNU.Curated, ReMap, TFactS, DoRothEA confidence A; PMID 18627426, 20187294]
145. EHMT2 (Histone-lysine N-methyltransferase EHMT2) represses transcription of [this gene product] [TRRUST; PMID 21847359]
146. hsa-miR-135a targets the mRNA of [this gene product] [miRTarBase; PMID 24503442, 33134300]
147. hsa-miR-424-5p targets the mRNA of [this gene product] [miRTarBase; PMID 21062812]
148. Phosphorylation at Ser19 by ATR [PhosphoSite, REACH, SIGNOR, Sparser, dbPTM; PMID 18536714, 19250734, 27308327, 27689990]; ATM [PhosphoSite, REACH, SIGNOR, Sparser, dbPTM; PMID 18536714, 19250734, 27308327, 27689990]
149. Phosphorylation at Ser50 by ATR [PhosphoSite]; ATM [PhosphoSite]
150. Phosphorylation at Thr70 by MAP3K5 [PhosphoSite]
151. Phosphorylation at Thr74 by MAP3K5 [PhosphoSite]
152. Phosphorylation at Thr235 by MAP3K5 [PhosphoSite]
153. Phosphorylation at Thr239 by MAP3K5 [PhosphoSite]
154. Binding partners, no direction known: AFF1 [HPRD, Lit-BM-17; PMID 15221006]; AFF4 [HPRD, LMPID, SPIKE; PMID 16189514, 15459319, 17145710]; APC [HPRD, Lit-BM-17, SPIKE; PMID 11389840, 25241761, 16713569]; ATN1 [HPRD, Lit-BM-17, SPIKE; PMID 16713569, 21988832]; BAG1 [HPRD, Lit-BM-17, SPIKE; PMID 9582267, 12421809, 16713569]; CACYBP [HINT, HPRD, IntAct, KEGG, LMPID, Lit-BM-17, SPIKE; PMID 11389839, 12421809, 16085652, 20181957, 23208506, 37038329, 25241761, 12626763, 22295074, 16713569]; DAB1 [HPRD, Lit-BM-17, SPIKE; PMID 12646221, 16713569]; DCC [HPRD, LMPID, SPIKE; PMID 9858595, 12626763, 9334332, 16713569]; EEF1D [HINT, IntAct, Lit-BM-17; PMID 21633900, 21988832, 25416956]; EIF3J [HPRD, SPIKE; PMID 9822659, 16713569]; GAPDH [BioGRID, HPRD; PMID 22534308, 26438826, 15951807]; KIF22 [HPRD, LMPID, SPIKE; PMID 11146551, 12626763, 16713569]; KLF10 [HINT, LMPID, Lit-BM-17; PMID 12072443, 25728284, 12626763]; MAPRE3 [HINT, HuRI; PMID 19696028]; MYD88 [BioGRID, InnateDB, Lit-BM-17; PMID 32117091, 21988832]; NHERF2 [HPRD, Lit-BM-17, SPIKE; PMID 12421809, 16713569]; PEG10 [HINT, HPRD, LMPID; PMID 12810624]; PEG3 [HPRD, Lit-BM-17, SPIKE; PMID 10681424, 16713569]; PHC2 [HINT, IntAct, Lit-BM-17; PMID 20471960, 21516116, 21988832, 25416956]; POU2AF1 [HINT, HPRD, LMPID, Lit-BM-17, SPIKE; PMID 11483517, 11483518, 12626763, 16713569]; PUF60 [HINT, IntAct, Lit-BM-17; PMID 23208506, 21516116, 21988832, 25416956]; SH3RF1 [HPRD, LMPID; PMID 16230351]; [this gene product] [BioGRID, HINT, HPRD, IntAct, Lit-BM-17; PMID 24316825, 12421809, 12810624, 17420721, 19224863, 20940148, 23891150, 28546513, 9582267, 21988832, 22493164, 25416956, 23027902]; SIAH2 [HINT, InnateDB, Lit-BM-17; PMID 16899216, 33961781, 26186194]; SYP [HINT, HPRD, SPIKE; PMID 11786535, 25755825, 16713569]; TBL1X [SPIKE; PMID 11389839, 16713569]; TNK2 [HINT, LMPID, Lit-BM-17; PMID 23208506, 21988832]; TUBA3C [HPRD, SPIKE; PMID 11146551, 16713569]; TUBA4A [HPRD, SPIKE; PMID 11146551, 16713569]; TUBA8 [HPRD, SPIKE; PMID 11146551, 16713569]
155. Binding partners, no direction known: UBE2D1 [HINT, HPRD, Lit-BM-17, SPIKE; PMID 11389839, 18070888, 18298843, 20181957, 19549727, 16713569]; UBE2D2 [HINT, InnateDB, Lit-BM-17, SPIKE; PMID 18536714, 19224863, 33591310, 15064394, 19549727, 19690564]; UBE2D3 [HINT, Lit-BM-17, SPIKE; PMID 17420721, 19250734, 22483617, 19549727, 19690564]; UBE2I [HINT, Lit-BM-17, SPIKE; PMID 17533377, 9334332, 16713569]; UBE2K [IntAct, SPIKE; PMID 19549727, 25416956]; USP19 [HINT, Lit-BM-17; PMID 22128162, 23500468, 27776223, 33961781]

Intercellular roles and location: intracellular
NetPath pathways: Epidermal growth factor receptor (EGFR)

Target: SIAH1
Identifier: Q8IUQ4
Protein name: E3 ubiquitin-protein ligase SIAH1